Possible Homo sapiens genes, matched automatically to the figure's text: FGF23, PTH, HBEGF, CASR, FGFR1, EGR1, RHOA, PDE4D, VDR, CYP24A1, GCM2, MAFB, GATA3, SP1, JUND, LRP6

Caption: A There are three significant pathways, which are pathways in cancer, breast cancer, and parathyroid hormone synthesis, secretion, and action. B Schematic diagram of parathyroid hormone synthesis, secretion, and action. The genes in the pathway are labeled in red, which are PTH, PLCB4, EGR1, and PDE4A.
Paper: Gene expression profiling in peripheral blood lymphocytes for major depression: preliminary cues from Chinese discordant sib-pair study. Chan Wu, et al. Transl Psychiatry. 2021;11:540. PMC8526709, F3
Pathway figure: KEGG enrichments of DEGs in protein-protein interaction network (PPI)
